MIR185 (Homo sapiens): relations recorded in Comparative Toxicogenomics Database

MIR185 is affected by (S)-colchicine [PMID 35134991]; 17beta-estradiol [PMID 22113133]; Resveratrol [PMID 23557933, 25605016]; cisplatin [PMID 21274007]; formaldehyde [PMID 21147603]; hydrogen peroxide [PMID 26339600]; hydroquinone [PMID 28733890]; paracetamol [PMID 22112502, 29067470]; quercetin [PMID 25896587]; temozolomide [PMID 31758290]; valproic acid [PMID 29154799].